Candidate Homo sapiens genes, from OCR of the figure and alias matching: PRKCG, PRKCE, PRKCB, ACTA2, ACTB, PRKCH, PRKCD, RAC3, ACTC1, RAC2, PLCG1, PRKCA, ACTG1, CDC42, ACTG2, PRKD3, ACTA1, RAC1, PRKCI, PRKCQ, PRKCZ, RHOG

Caption: Model for the roles that Cdc42 and Rac play in stimulating exocytosis of secretory granules in RBL-2H3 cells. Upon antigen stimulation, Cdc42 and/or Rac activate at least three processes that are required for degranulation: (a and b) stimulation of calcium signaling and PKC activation, (c) actin cytoskeletal remodeling, and (d) an as yet unidentified function subsequent to calcium influx during the later stages of degranulation.
Paper: Cdc42 and Rac Stimulate Exocytosis of Secretory Granules by Activating the Ip3/Calcium Pathway in Rbl-2h3 Mast Cells. Elizabeth Hong-Geller, et al. J Cell Biol. 2000 Feb 7;148(3):481-494. PMC2174803, Figure 9
Pathway figure: The roles that Cdc42 and Rac play in stimulating exocytosis of secretory granules in RBL-2H3 cells
